Drug: Varidase (JAN)
KEGG drug D08530
Also called: Streptokinase - streptodornase; Varidase (TN)

[Efficacy]
- Anti-inflammatory (enzyme)

[Classification]
- Anatomical Therapeutic Chemical (ATC) classification > B BLOOD AND BLOOD FORMING ORGANS > B06 OTHER HEMATOLOGICAL AGENTS > B06A OTHER HEMATOLOGICAL AGENTS > B06AA Enzymes > B06AA55 Streptokinase, combinations

[Comment]
- mixture of enzymes obtained from cltures of various strains of Streptococcus haemolyticus
- ATC code: B06AA55

[Cross-references]
- CAS: 8048-16-6
- PubChem: 96025215
